ADRB2-CFTR-NHERF1 complex
Homo sapiens, CORUM

The results indicate that PDZ-based interactions with ezrin/radixin/moesin-binding phosphoprotein 50 (EBP50) govern both physical and functional regulation of CFTR by beta (2) AR. Assembly of the complex is regulated by PKA-dependent phosphorylation.

Synonyms: CFTR-NHERF-beta(2)AR signaling complex
Functions: monoatomic ion channel activity; plasma membrane; chloride transport; G protein-coupled receptor signaling pathway; signaling; adrenergic receptor signaling pathway
Disease: CFTR is involved in cystic fibrosis (PMID:10811849).
Cell line: epithelium
Purification: anti bait coimmunoprecipitation; pull down
Reference: PMID 12502786

Subunits (3):
- CFTR (CF transmembrane conductance regulator): Cystic fibrosis transmembrane conductance regulator
- ADRB2 (adrenoceptor beta 2): Beta-2 adrenergic receptor
- NHERF1 (NHERF family PDZ scaffold protein 1): Na(+)/H(+) exchange regulatory cofactor NHE-RF1
